Early signaling events that underlie fate decisions of naive CD4+ T cells towards distinct T-helper cell subsets
Early signaling events that underlie fate decisions of naive CD4+ T cells towards distinct T-helper cell subsets. Hidehiro Yamane, et al. Immunol Rev. ;252(1):12-23. PMC3578301, F3

When naive 5C.C7 CD4+ T cells receive strong TCR signals, strong and prolonged ERK activation is induced. This intense ERK activation results in failure to produce early IL-4 by suppressing IL-4-independent TCR-driven early GATA-3 expression and by transiently blocking IL-2R-mediated STAT5 activation (Right). By contrast, when naive 5C.C7 CD4+ T cells receive weak TCR signals, the level of ERK activation is not so strong as to suppress early GATA-3 expression or to inhibit the IL-2/STAT5 pathway. GATA-3 and STAT5 subsequently translocate into the nucleus and bind to the DNase hypersensitivity sites II/III and V in the Il4 gene locus, leading to the induction of early IL-4 production, completion of the induction phase and subsequent Th2 polarization process (Left).

Text mining of the figure suggests these Homo sapiens genes: C2, CD4, STAT6, LCK, GATA3
